Cisplatin (part 26 of 34)
Homo sapiens, Comparative Toxicogenomics Database, MeSH D002945

- CDKN1A protein affects the reaction [acetyl-11-ketoboswellic acid promotes the reaction [Cisplatin results in increased apoptotic process]], in A549 Cells (PMID 32562082)
- CDKN1A protein affects the reaction [Cisplatin results in increased apoptotic process], in A549 Cells (PMID 32562082)
- ceric oxide inhibits the reaction [Cisplatin results in increased apoptotic process], in A549 Cells (PMID 29879412)
- Chloroquine promotes the reaction [[Gefitinib co-treated with Cisplatin] results in increased apoptotic process], in Lung, Cell Line, Tumor (PMID 25979647)
- CHRNA3 protein affects the reaction [Nicotine inhibits the reaction [Cisplatin results in increased apoptotic process]], in Lung, Epithelial Cells, Cell Line, Tumor (PMID 16601104)
- CHRNB2 protein affects the reaction [Nicotine inhibits the reaction [Cisplatin results in increased apoptotic process]], in Lung, Epithelial Cells, Cell Line, Tumor (PMID 16601104)
- [Cisplatin co-treated with 7-hydroxystaurosporine] results in increased apoptotic process, in Breast, Cell Line, Tumor (PMID 10571245)
- [Cisplatin co-treated with Berberine] results in increased apoptotic process, in Lung, Cell Line, Tumor (PMID 36070022)
- [Cisplatin co-treated with chrysin] results in increased apoptotic process, in Hep G2 Cells (PMID 25770930)
- [Cisplatin co-treated with Etoposide] results in increased apoptotic process, in Lung, Cell Line, Tumor (PMID 18676776)
- [Cisplatin co-treated with Etoposide] results in increased apoptotic process, in Nose, Epithelial Cells, Tumor Cells, Cultured (PMID 20338106)
- [Cisplatin co-treated with FASLG protein] results in increased apoptotic process, in Epithelium, Cell Line, Tumor (PMID 17574045)
- [Cisplatin co-treated with Fluorouracil] results in increased apoptotic process, in Stomach, Cell Line, Tumor (PMID 16077963)
- [Cisplatin co-treated with Nifedipine] results in increased apoptotic process, in Cell Line, Tumor (PMID 7841041, 7861226)
- [Cisplatin co-treated with Sorafenib] results in increased apoptotic process, in Hep G2 Cells (PMID 18819900)
- [Cisplatin co-treated with Ursodeoxycholic Acid] results in increased apoptotic process, in Hep G2 Cells (PMID 19728331)
- Cisplatin promotes the reaction [Arsenic Trioxide results in increased apoptotic process], in U937 Cells (PMID 11304686)
- Cisplatin promotes the reaction [Arsenic Trioxide results in increased apoptotic process], in K562 Cells (PMID 29944906)
- Cisplatin promotes the reaction [Arsenic Trioxide results in increased apoptotic process], in Blood, Cell Line, Tumor (PMID 29944906)
- Cisplatin promotes the reaction [Bortezomib results in increased apoptotic process], in Cell Line, Tumor (PMID 18566236)
- Cisplatin promotes the reaction [Clotrimazole results in increased apoptotic process], in Brain, Cell Line, Tumor (PMID 10223459)
- Cisplatin promotes the reaction [epigallocatechin gallate results in increased apoptotic process], in A549 Cells (PMID 27270317)
- Cisplatin promotes the reaction [Fluorouracil results in increased apoptotic process], in Stomach, Tumor Cells, Cultured (PMID 12884094)
- Cisplatin promotes the reaction [inositol-1,3,4,5,6-pentakisphosphate results in increased apoptotic process], in Ovary, Cell Line, Tumor (PMID 14755253)
- Cisplatin promotes the reaction [NAc-Sar-Gly-Val-(d-allo-Ile)-Thr-Nva-Ile-Arg-ProNEt results in increased apoptotic process], in Endothelial Cells (PMID 16166447)
- Cisplatin promotes the reaction [Paclitaxel results in increased apoptotic process], in Cell Line, Tumor (PMID 12709826)
- Cisplatin promotes the reaction [S63845 results in increased apoptotic process], in Breast, Cell Line, Tumor (PMID 37760451)
- Cisplatin promotes the reaction [selenocystine results in increased apoptotic process], in Hepatocytes, Cell Line, Tumor (PMID 39461470)
- Cisplatin promotes the reaction [selenocystine results in increased apoptotic process], in Hep G2 Cells (PMID 39461470)
- Cisplatin promotes the reaction [xanthohumol results in increased apoptotic process], in A549 Cells (PMID 35259468)
- Cisplatin promotes the reaction [xanthohumol results in increased apoptotic process], in Lung, Cell Line, Tumor (PMID 35259468)
- Cisplatin results in increased apoptotic process, in Jurkat Cells (PMID 12565868, 12853972, 14727531)
- Cisplatin results in increased apoptotic process, in Tumor Cells, Cultured (PMID 9619762)
- Cisplatin results in increased apoptotic process, in Cell Line, Tumor (PMID 10891466, 12709826, 16082193)
- Cisplatin results in increased apoptotic process, in Blood Cells, HL-60 Cells (PMID 10353256)
- Cisplatin results in increased apoptotic process, in Cervix Uteri, Cell Line, Tumor (PMID 16019139, 17021654, 18058806)
- Cisplatin results in increased apoptotic process, in Neuroglia, Tumor Cells, Cultured (PMID 10663630)
- Cisplatin results in increased apoptotic process, in Lung, Cell Line, Tumor (PMID 10896673, 12421819, 15496615)
- Cisplatin results in increased apoptotic process, in Mesenchymal Stem Cells, Cells, Cultured (PMID 20723315)
- Cisplatin results in increased apoptotic process, in HL-60 Cells (PMID 27594783, 33522649, 7728769)
- Cisplatin results in increased apoptotic process, in Ovary, Cell Line, Tumor (PMID 12012012, 14755253, 15313391)
- Cisplatin results in increased apoptotic process, in Myoblasts, Skeletal, Cell Line, Tumor (PMID 12192598)
- Cisplatin results in increased apoptotic process, in Lung, Epithelial Cells, Cell Line, Tumor (PMID 16601104)
- Cisplatin results in increased apoptotic process, in Tongue, Cell Line, Tumor (PMID 17611077, 30143678)
- Cisplatin results in increased apoptotic process, in Melanocytes, Cell Line, Tumor (PMID 12230498)
- Cisplatin results in increased apoptotic process, in Myeloid Cells, Cell Line, Tumor (PMID 16377638, 18349320)
- Cisplatin results in increased apoptotic process, in Epithelial Cells, Cell Line, Tumor (PMID 18349320)
- Cisplatin results in increased apoptotic process, in Prostate, Cell Line, Tumor (PMID 18349320)
- Cisplatin results in increased apoptotic process, in Bone and Bones, Cell Line, Tumor (PMID 15829011, 19996588, 32762018)
- Cisplatin results in increased apoptotic process, in Epithelium, Cell Line, Tumor (PMID 19414349, 9815594)
- Cisplatin results in increased apoptotic process, in Retina, Cell Line, Tumor (PMID 9664115)
- Cisplatin results in increased apoptotic process, in Kidney Tubules, Proximal, Cell Line (PMID 35279909)
- Cisplatin results in increased apoptotic process, in Brain, Cell Line, Tumor (PMID 10223459, 35395232)
- Cisplatin results in increased apoptotic process, in HeLa Cells (PMID 10665656, 31303961, 33522649)
- Cisplatin results in increased apoptotic process, in Breast, Cell Line, Tumor (PMID 16545138, 18377724, 37760451)
- Cisplatin results in increased apoptotic process, in Blood, Cell Line, Tumor (PMID 16545138, 29944906)
- Cisplatin results in increased apoptotic process, in Stomach, Tumor Cells, Cultured (PMID 12884094)
- Cisplatin results in increased apoptotic process, in Stomach, Cell Line, Tumor (PMID 12884094, 35179410)
- Cisplatin results in increased apoptotic process, in Colon, Cell Line, Tumor (PMID 15904426, 39053794)
- Cisplatin results in increased apoptotic process, in Liver, Cell Line, Tumor (PMID 17399942, 29549912, 33634982)
- Cisplatin results in increased apoptotic process, in HT29 Cells (PMID 10473109, 18377724)
- Cisplatin results in increased apoptotic process, in Mammary Glands, Human, Epithelial Cells, Cells, Cultured (PMID 10750663)
- Cisplatin results in increased apoptotic process, in Pancreas, Cell Line, Tumor (PMID 11590323)
- Cisplatin results in increased apoptotic process, in Granulosa Cells, Cell Line, Transformed (PMID 10891529)
- Cisplatin results in increased apoptotic process, in Kidney Tubules, Cell Line (PMID 30452898, 34423507)
- Cisplatin results in increased apoptotic process, in Kidney Tubules, Proximal, Epithelial Cells, Cell Line, Transformed (PMID 34785303)
- Cisplatin results in increased apoptotic process, in Skin, Cell Line, Tumor (PMID 23698071)
- Cisplatin results in increased apoptotic process, in Hep G2 Cells (PMID 24799992, 27234046, 36122806)
- Cisplatin results in increased apoptotic process, in Fetus, Palate, Cells, Cultured (PMID 26971374)
- Cisplatin results in increased apoptotic process, in A549 Cells (PMID 25698245, 27270317, 29879412)
- Cisplatin results in increased apoptotic process, in HEK293 Cells (PMID 29471006)
- Cisplatin results in increased apoptotic process, in K562 Cells (PMID 29944906)
- Cisplatin results in increased apoptotic process, in Kidney Tubules, Proximal, Epithelial Cells, Cell Line (PMID 31153982)
- Cisplatin results in increased apoptotic process, in Monocytes (PMID 31271808)
- Cisplatin results in increased apoptotic process, in Lymphocytes (PMID 31271808)
- Cisplatin results in increased apoptotic process, in Cervix Uteri, Cell Line, Transformed (PMID 31303961)
- Cisplatin results in increased apoptotic process, in HCT116 Cells (PMID 34126102)
- Cisplatin results in increased apoptotic process, in Mesangial Cells, Cells, Cultured (PMID 29962303)
- Cisplatin results in increased apoptotic process, in Chondrocytes, Cell Line, Transformed, Mitochondria (PMID 37497868)
- Cisplatin results in increased apoptotic process, in Kidney Tubules, Epithelial Cells, Cell Line (PMID 32856486)
- Cisplatin results in increased apoptotic process, in Hepatocytes, Cell Line, Tumor (PMID 39461470)
- Cisplatin results in increased apoptotic process, in Kidney Tubules, Proximal, Cell Line, Transformed (PMID 30804470)
- [Cisplatin results in increased apoptotic process] which results in decreased phosphorylation of AKT1 protein, in Ovary, Cell Line, Tumor (PMID 14755253)
- [Cisplatin results in increased apoptotic process] which results in increased cleavage of PARP1 protein, in Breast, Cell Line, Tumor (PMID 37802411)
- Clotrimazole promotes the reaction [Cisplatin results in increased apoptotic process], in Brain, Cell Line, Tumor (PMID 10223459)
- CLPTM1L protein inhibits the reaction [Cisplatin results in increased apoptotic process], in Lung, Cell Line, Tumor (PMID 22675468)
- CSE1L protein promotes the reaction [Cisplatin results in increased apoptotic process], in Breast, Cell Line, Tumor (PMID 18377724)
- CSE1L protein promotes the reaction [Cisplatin results in increased apoptotic process], in HT29 Cells (PMID 18377724)
- Cytarabine promotes the reaction [Cisplatin results in increased apoptotic process], in Jurkat Cells (PMID 12853972)
- [[Decitabine results in increased expression of TFAP2A protein] which co-treated with Cisplatin] results in increased apoptotic process, in Breast, Tumor Cells, Cultured (PMID 16204029)
- Deferoxamine inhibits the reaction [Hydrogen Peroxide inhibits the reaction [Cisplatin results in increased apoptotic process]], in Cell Line, Tumor (PMID 10891466)
- [Deoxyglucose co-treated with Cisplatin] results in increased apoptotic process, in Ovary, Cell Line, Tumor (PMID 20138251)
- Dihydro-beta-Erythroidine inhibits the reaction [Nicotine inhibits the reaction [Cisplatin results in increased apoptotic process]], in Lung, Epithelial Cells, Cell Line, Tumor (PMID 16601104)
- E2F1 protein affects the reaction [Nicotine inhibits the reaction [Cisplatin results in increased apoptotic process]], in Lung, Epithelial Cells, Cell Line, Tumor (PMID 16601104)
- Eicosapentaenoic Acid promotes the reaction [Cisplatin results in increased apoptotic process], in Brain, Cell Line, Tumor (PMID 35395232)
- eprenetapopt promotes the reaction [Cisplatin results in increased apoptotic process], in Lung, Cell Line, Tumor (PMID 29690507)
- FASLG protein affects the reaction [Cisplatin results in increased apoptotic process], in Cervix Uteri, Cell Line, Tumor (PMID 17021654)
- FAS protein affects the reaction [Cisplatin results in increased apoptotic process], in Cervix Uteri, Cell Line, Tumor (PMID 17021654)
- [Fluorouracil co-treated with Cisplatin] results in increased apoptotic process, in Stomach, Cell Line, Tumor (PMID 12884094)
- Fluorouracil promotes the reaction [Cisplatin results in increased apoptotic process], in Stomach, Tumor Cells, Cultured (PMID 12884094)
- GCLC protein inhibits the reaction [Cisplatin results in increased apoptotic process], in Liver, Cell Line, Tumor (PMID 29549912)
- [Gefitinib co-treated with Cisplatin] results in increased apoptotic process, in Lung, Cell Line, Tumor (PMID 25979647)
- geranylgeranyl pyrophosphate inhibits the reaction [Lovastatin promotes the reaction [Cisplatin results in increased apoptotic process]], in HT29 Cells (PMID 10473109)
- ginsenoside Rg3 inhibits the reaction [Cisplatin results in increased apoptotic process], in Kidney Tubules, Cell Line (PMID 34423507)
- GJA1 protein affects the reaction [Cisplatin results in increased apoptotic process], in Kidney Tubules, Proximal, Epithelial Cells, Cell Line, Transformed (PMID 34785303)
- Heparin promotes the reaction [Cisplatin results in increased apoptotic process], in Epithelium, Cell Line, Tumor (PMID 19414349)
- hesperetin inhibits the reaction [Cisplatin results in increased apoptotic process], in Kidney Tubules, Proximal, Epithelial Cells, Cell Line (PMID 31153982)
- Hexamethonium inhibits the reaction [Nicotine inhibits the reaction [Cisplatin results in increased apoptotic process]], in Lung, Epithelial Cells, Cell Line, Tumor (PMID 16601104)
- HSPA5 protein affects the reaction [Cisplatin results in increased apoptotic process], in Hep G2 Cells (PMID 27234046)
- [HSPB1 protein affects the susceptibility to Cisplatin] which affects apoptotic process, in Mouth, Cell Line, Tumor (PMID 23152886)
- Hydrogen Peroxide inhibits the reaction [Cisplatin results in increased apoptotic process], in Cell Line, Tumor (PMID 10891466)
- inositol-1,3,4,5,6-pentakisphosphate promotes the reaction [Cisplatin results in increased apoptotic process], in Ovary, Cell Line, Tumor (PMID 14755253)
- Lovastatin promotes the reaction [Cisplatin results in increased apoptotic process], in HT29 Cells (PMID 10473109)
- Lutein inhibits the reaction [Cisplatin results in increased apoptotic process], in Mammary Glands, Human, Epithelial Cells, Cells, Cultured (PMID 10750663)
- LY 290042 affects the reaction [Nicotine inhibits the reaction [Cisplatin results in increased apoptotic process]], in Lung, Epithelial Cells, Cell Line, Tumor (PMID 16601104)
- MAP2K1 protein affects the reaction [Nicotine inhibits the reaction [[Cisplatin co-treated with Etoposide] results in increased apoptotic process]], in Lung, Cell Line, Tumor (PMID 18676776)
- MAP2K2 protein affects the reaction [[Cisplatin co-treated with Etoposide] results in increased apoptotic process], in Lung, Cell Line, Tumor (PMID 18676776)
- MDM2 protein promotes the reaction [Cisplatin results in increased apoptotic process], in Kidney Tubules, Epithelial Cells, Cell Line (PMID 32856486)
- Melatonin inhibits the reaction [Cisplatin results in increased apoptotic process], in Hep G2 Cells (PMID 24799992)
- Mercaptoethanol inhibits the reaction [Cisplatin results in increased apoptotic process], in Blood Cells, HL-60 Cells (PMID 10353256)
- Mevalonic Acid inhibits the reaction [Lovastatin promotes the reaction [Cisplatin results in increased apoptotic process]], in HT29 Cells (PMID 10473109)
- [MIR20A mRNA affects the susceptibility to Cisplatin] which affects apoptotic process, in Ovary, Cell Line, Tumor (PMID 34990753)
- MT2A protein affects the reaction [[XAF1 protein results in increased susceptibility to Cisplatin] which results in increased apoptotic process], in HCT116 Cells (PMID 28507149)
- MYC mutant form promotes the reaction [Cisplatin results in increased apoptotic process], in Bone and Bones, Cell Line, Tumor (PMID 19996588)
- [NEAT1 protein affects the susceptibility to Cisplatin] which affects apoptotic process, in A549 Cells (PMID 30291867)
- Niclosamide promotes the reaction [Cisplatin results in increased apoptotic process], in Tongue, Cell Line, Tumor (PMID 30143678)
- Nicotine inhibits the reaction [[Cisplatin co-treated with Etoposide] results in increased apoptotic process], in Lung, Cell Line, Tumor (PMID 18676776)
- Nicotine inhibits the reaction [[Cisplatin co-treated with Etoposide] results in increased apoptotic process], in Nose, Epithelial Cells, Tumor Cells, Cultured (PMID 20338106)
- Nicotine inhibits the reaction [Cisplatin results in increased apoptotic process], in Lung, Cell Line, Tumor (PMID 12421819, 18676776, 19903766)
- Nicotine inhibits the reaction [Cisplatin results in increased apoptotic process], in Lung, Epithelial Cells, Cell Line, Tumor (PMID 16601104)
- Nicotine inhibits the reaction [Cisplatin results in increased apoptotic process], in Tongue, Cell Line, Tumor (PMID 17611077)
- Nicotine inhibits the reaction [Cisplatin results in increased apoptotic process], in A549 Cells (PMID 25698245)
- Nocodazole inhibits the reaction [[Cisplatin co-treated with 7-hydroxystaurosporine] results in increased apoptotic process], in Breast, Cell Line, Tumor (PMID 10571245)
- NOTCH1 protein affects the reaction [MDM2 protein promotes the reaction [Cisplatin results in increased apoptotic process]], in Kidney Tubules, Epithelial Cells, Cell Line (PMID 32856486)
- N-(oxo-5,6-dihydrophenanthridin-2-yl)-N,N-dimethylacetamide hydrochloride promotes the reaction [Cisplatin results in increased apoptotic process], in HeLa Cells (PMID 31303961)
- N-(oxo-5,6-dihydrophenanthridin-2-yl)-N,N-dimethylacetamide hydrochloride promotes the reaction [Cisplatin results in increased apoptotic process], in Cervix Uteri, Cell Line, Transformed (PMID 31303961)
- nutlin 3 promotes the reaction [Cisplatin results in increased apoptotic process], in K562 Cells (PMID 29944906)
- nutlin 3 promotes the reaction [Cisplatin results in increased apoptotic process], in Blood, Cell Line, Tumor (PMID 29944906)
- Omeprazole inhibits the reaction [Cisplatin results in increased apoptotic process], in Kidney Tubules, Cell Line (PMID 30452898)
- [Omeprazole results in increased susceptibility to Cisplatin] which results in increased apoptotic process, in A549 Cells (PMID 35447140)
- Oxygen deficiency affects the reaction [Cisplatin results in increased apoptotic process], in Lung, Cell Line, Tumor (PMID 29690507)
- Oxygen deficiency promotes the reaction [eprenetapopt promotes the reaction [Cisplatin results in increased apoptotic process]], in Lung, Cell Line, Tumor (PMID 29690507)
- Paclitaxel promotes the reaction [Cisplatin results in increased apoptotic process], in Cell Line, Tumor (PMID 12709826)
- [Pemetrexed co-treated with Cisplatin] promotes the reaction [Valproic Acid results in increased apoptotic process], in Epithelium, Cell Line, Tumor (PMID 19351772)
- [Pemetrexed co-treated with Cisplatin] promotes the reaction [Vorinostat results in increased apoptotic process], in Epithelium, Cell Line, Tumor (PMID 19351772)
- [Pemetrexed co-treated with Cisplatin] results in increased apoptotic process, in Epithelium, Cell Line, Tumor (PMID 19351772)
- phenyl-N-tert-butylnitrone inhibits the reaction [Cisplatin results in increased apoptotic process], in Blood Cells, HL-60 Cells (PMID 10353256)
- plumbagin promotes the reaction [Cisplatin results in increased apoptotic process], in Cervix Uteri, Cell Line, Tumor (PMID 36336213)
- PPARGC1A protein affects the reaction [SRT1720 inhibits the reaction [Cisplatin results in increased apoptotic process]], in Chondrocytes, Cell Line, Transformed, Mitochondria (PMID 37497868)
- [PRDX2 protein affects the susceptibility to Cisplatin] which affects apoptotic process, in Urinary Bladder, Cell Line, Tumor (PMID 38294069)
- PRMT1 protein affects the reaction [Cisplatin results in increased apoptotic process], in Bone and Bones, Cell Line, Tumor (PMID 37700640)
- Propranolol inhibits the reaction [Nicotine inhibits the reaction [Cisplatin results in increased apoptotic process]], in Lung, Cell Line, Tumor (PMID 19903766)
- [PTEN protein affects the susceptibility to 3-amino-6-(4-(methylsulfonyl)phenyl)-N-phenylpyrazine-2-carboxamide] affects the reaction [Cisplatin results in increased apoptotic process], in Breast, Cell Line, Tumor (PMID 37802411)
- Quercetin promotes the reaction [Cisplatin results in increased apoptotic process], in Cell Line, Tumor (PMID 16082193)
- [RBP1 protein affects the susceptibility to Cisplatin] which affects apoptotic process, in Ovary, Cell Line, Tumor (PMID 34990753)
- [Ropivacaine results in increased susceptibility to Cisplatin] which results in increased apoptotic process, in Colon, Cell Line, Tumor (PMID 39053794)
- Rutin inhibits the reaction [Cisplatin results in increased apoptotic process], in Mesangial Cells, Cells, Cultured (PMID 29962303)
- S63845 promotes the reaction [Cisplatin results in increased apoptotic process], in Breast, Cell Line, Tumor (PMID 37760451)
- salubrinal inhibits the reaction [Vorinostat promotes the reaction [Cisplatin results in increased apoptotic process]], in Epithelial Cells, Cell Line, Tumor (PMID 19280190)
- selenocystine promotes the reaction [Cisplatin results in increased apoptotic process], in Hepatocytes, Cell Line, Tumor (PMID 39461470)
- selenocystine promotes the reaction [Cisplatin results in increased apoptotic process], in Hep G2 Cells (PMID 39461470)
- [Sirolimus co-treated with Cisplatin] results in increased apoptotic process, in Ovary, Cell Line, Tumor (PMID 20138251)
- Sirolimus inhibits the reaction [IGF2 protein inhibits the reaction [Cisplatin results in increased apoptotic process]], in Myoblasts, Skeletal, Cell Line, Tumor (PMID 12192598)
- Sirolimus promotes the reaction [Cisplatin results in increased apoptotic process], in HL-60 Cells (PMID 7728769)
- Sirolimus promotes the reaction [Cisplatin results in increased apoptotic process], in Ovary, Cell Line, Tumor (PMID 7728769)
- Sirolimus promotes the reaction [Cisplatin results in increased apoptotic process], in Cervix Uteri, Cell Line, Tumor (PMID 18058806)
- SRT1720 inhibits the reaction [Cisplatin results in increased apoptotic process], in Chondrocytes, Cell Line, Transformed, Mitochondria (PMID 37497868)
- tempol inhibits the reaction [Hydrogen Peroxide inhibits the reaction [Cisplatin results in increased apoptotic process]], in Cell Line, Tumor (PMID 10891466)
- [TFAP2A protein co-treated with Cisplatin] results in increased apoptotic process, in Colon, Tumor Cells, Cultured (PMID 16204029)
- Theophylline promotes the reaction [Cisplatin results in increased apoptotic process], in Lung, Cell Line, Tumor (PMID 15313391, 15645133)
- Theophylline promotes the reaction [Cisplatin results in increased apoptotic process], in Granulosa Cells, Cell Line, Transformed (PMID 15313391)
- Theophylline promotes the reaction [Cisplatin results in increased apoptotic process], in Prostate, Cell Line, Tumor (PMID 15313391)
- Theophylline promotes the reaction [Cisplatin results in increased apoptotic process], in Ovary, Cell Line, Tumor (PMID 15313391)
- [Theophylline results in increased susceptibility to Cisplatin] which results in increased apoptotic process, in Granulosa Cells, Cell Line, Transformed (PMID 10891529)
- TMED3 protein affects the reaction [Cisplatin results in increased apoptotic process], in A549 Cells (PMID 34758370)
- TMED3 protein affects the reaction [Cisplatin results in increased apoptotic process], in Lung, Cell Line, Tumor (PMID 34758370)
- TP53 affects the reaction [[Cisplatin co-treated with Fluorouracil] results in increased apoptotic process], in Stomach, Cell Line, Tumor (PMID 16077963)
- TP53 protein affects the reaction [Cisplatin results in increased apoptotic process], in HCT116 Cells (PMID 34126102)
- Tretinoin inhibits the reaction [Cisplatin results in increased apoptotic process], in Mammary Glands, Human, Epithelial Cells, Cells, Cultured (PMID 10750663)
- Tretinoin promotes the reaction [Cisplatin results in increased apoptotic process], in Ovary, Cell Line, Tumor (PMID 12012012, 9815594)
- Tretinoin promotes the reaction [Cisplatin results in increased apoptotic process], in Epithelium, Cell Line, Tumor (PMID 9815594)
- TYMP inhibits the reaction [Cisplatin results in increased apoptotic process], in Jurkat Cells (PMID 14727531)
- TYMP protein inhibits the reaction [Cisplatin results in increased apoptotic process], in Jurkat Cells (PMID 12565868)
- U 0126 inhibits the reaction [Cisplatin results in increased apoptotic process], in Lung, Cell Line, Tumor (PMID 18676776)
- U 0126 inhibits the reaction [Nicotine inhibits the reaction [[Cisplatin co-treated with Etoposide] results in increased apoptotic process]], in Nose, Epithelial Cells, Tumor Cells, Cultured (PMID 20338106)
- U 0126 inhibits the reaction [Nicotine inhibits the reaction [Cisplatin results in increased apoptotic process]], in Lung, Cell Line, Tumor (PMID 18676776)
- Valproic Acid promotes the reaction [[Pemetrexed co-treated with Cisplatin] results in increased apoptotic process], in Epithelium, Cell Line, Tumor (PMID 19351772)
- Vitamin E inhibits the reaction [Cisplatin results in increased apoptotic process], in Blood Cells, HL-60 Cells (PMID 10353256)
- Vorinostat promotes the reaction [Cisplatin results in increased apoptotic process], in Myeloid Cells, Cell Line, Tumor (PMID 16377638)
- Vorinostat promotes the reaction [Cisplatin results in increased apoptotic process], in Epithelial Cells, Cell Line, Tumor (PMID 19280190)
- Vorinostat promotes the reaction [[Pemetrexed co-treated with Cisplatin] results in increased apoptotic process], in Epithelium, Cell Line, Tumor (PMID 19351772)
- [XAF1 protein results in increased susceptibility to Cisplatin] which results in increased apoptotic process, in HCT116 Cells (PMID 28507149)
- XIAP protein affects the reaction [Nicotine inhibits the reaction [Cisplatin results in increased apoptotic process]], in Lung, Epithelial Cells, Cell Line, Tumor (PMID 16601104)
- astilbin inhibits the reaction [Cisplatin results in decreased ATP biosynthetic process], in HEK293 Cells (PMID 29471006)
- Cisplatin results in decreased ATP biosynthetic process, in HEK293 Cells (PMID 29471006)
- Cisplatin results in decreased ATP biosynthetic process, in Kidney Tubules, Proximal, Cell Line, Intracellular Space (PMID 25806124)
- N-(oxo-5,6-dihydrophenanthridin-2-yl)-N,N-dimethylacetamide hydrochloride inhibits the reaction [Cisplatin results in decreased ATP biosynthetic process], in Kidney Tubules, Proximal, Cell Line, Intracellular Space (PMID 25806124)
- Cisplatin affects ATP metabolic process, in Hepatocytes, Cell Line, Transformed, Spheroids, Cellular (PMID 34762139)
- Cisplatin affects ATP metabolic process, in Chondrocytes, Cell Line, Transformed, Mitochondria (PMID 37497868)
- [Cisplatin affects ATP metabolic process] which results in decreased abundance of Adenosine Triphosphate, in Hepatocytes, Cell Line, Transformed, Spheroids, Cellular (PMID 34762139)
- [Cisplatin affects ATP metabolic process] which results in decreased abundance of Adenosine Triphosphate, in Chondrocytes, Cell Line, Transformed, Mitochondria (PMID 37497868)
- PPARGC1A protein affects the reaction [SRT1720 inhibits the reaction [[Cisplatin affects ATP metabolic process] which results in decreased abundance of Adenosine Triphosphate]], in Chondrocytes, Cell Line, Transformed, Mitochondria (PMID 37497868)
- SRT1720 inhibits the reaction [[Cisplatin affects ATP metabolic process] which results in decreased abundance of Adenosine Triphosphate], in Chondrocytes, Cell Line, Transformed, Mitochondria (PMID 37497868)
- acetyl-11-ketoboswellic acid inhibits the reaction [[Cisplatin affects autophagosome assembly] which results in increased autolysosome], in A549 Cells (PMID 32562082)
- acetyl-11-ketoboswellic acid inhibits the reaction [[Cisplatin affects autophagy] which results in increased autolysosome], in A549 Cells (PMID 32562082)
- CDKN1A protein affects the reaction [acetyl-11-ketoboswellic acid inhibits the reaction [[Cisplatin affects autophagosome assembly] which results in increased autolysosome]], in A549 Cells (PMID 32562082)
- [Cisplatin affects autophagosome assembly] which results in increased autolysosome, in A549 Cells (PMID 32562082)
- [Cisplatin affects autophagy] which results in increased autolysosome, in A549 Cells (PMID 32562082)
- [Cisplatin results in increased autophagosome assembly] which results in increased autolysosome, in Hep G2 Cells (PMID 30550853)
- Berberine promotes the reaction [[Cisplatin results in increased autophagosome organization] which results in increased autophagosome], in Lung, Cell Line, Tumor (PMID 36070022)
- Cisplatin promotes the reaction [[Berberine results in increased autophagosome organization] which results in increased autophagosome], in Lung, Cell Line, Tumor (PMID 36070022)
- [Cisplatin results in increased autophagosome organization] which results in increased autophagosome, in Lung, Cell Line, Tumor (PMID 36070022)
- Chloroquine promotes the reaction [[Gefitinib co-treated with Cisplatin] results in increased autophagosome assembly], in Lung, Cell Line, Tumor (PMID 25979647)
- Cisplatin affects autophagosome assembly, in A549 Cells (PMID 32562082)
- Cisplatin results in increased autophagosome assembly, in Lung, Cell Line, Tumor (PMID 25979647)
- Cisplatin results in increased autophagosome assembly, in Hep G2 Cells (PMID 30550853)
- [Gefitinib co-treated with Cisplatin] results in increased autophagosome assembly, in Lung, Cell Line, Tumor (PMID 25979647)
- Cisplatin results in increased autophagosome organization, in Lung, Cell Line, Tumor (PMID 36070022)
- Acetylcysteine inhibits the reaction [Cisplatin results in increased autophagy], in Hep G2 Cells (PMID 30550853)
- AKT activator SC79 inhibits the reaction [Cisplatin results in increased autophagy], in Hep G2 Cells (PMID 30550853)
